An enzyme

Reaction:
(1) acetyl-CoA + an N-terminal-L-methionyl-L-leucyl-[protein] = an N-terminal-Nalpha-acetyl-L-methionyl-L-leucyl-[protein] + CoA
(2) acetyl-CoA + an N-terminal-L-methionyl-L-isoleucyl-[protein] = an N-terminal-Nalpha-acetyl-L-methionyl-L-isoleucyl-[protein] + CoA
(3) acetyl-CoA + an N-terminal-L-methionyl-L-phenylalanyl-[protein] = an N-terminal-Nalpha-acetyl-L-methionyl-L-phenylalanyl-[protein] + CoA
(4) acetyl-CoA + an N-terminal-L-methionyl-L-tryptophyl-[protein] = an N-terminal-Nalpha-acetyl-L-methionyl-L-tryptophyl-[protein] + CoA
(5) acetyl-CoA + an N-terminal-L-methionyl-L-tyrosyl-[protein] = an N-terminal-Nalpha-acetyl-L-methionyl-L-tyrosyl-[protein] + CoA

Substrates:
acetyl-CoA; N-terminal-L-methionyl-L-leucyl-[protein]; N-terminal-L-methionyl-L-isoleucyl-[protein]; N-terminal-L-methionyl-L-phenylalanyl-[protein]; N-terminal-L-methionyl-L-tryptophyl-[protein]; N-terminal-L-methionyl-L-tyrosyl-[protein]

Products:
N-terminal-Nalpha-acetyl-L-methionyl-L-leucyl-[protein]; CoA; N-terminal-Nalpha-acetyl-L-methionyl-L-isoleucyl-[protein]; N-terminal-Nalpha-acetyl-L-methionyl-L-phenylalanyl-[protein]; N-terminal-Nalpha-acetyl-L-methionyl-L-tryptophyl-[protein]; N-terminal-Nalpha-acetyl-L-methionyl-L-tyrosyl-[protein]

This enzyme is N-terminal methionine Nalpha-acetyltransferase NatC.
EC 2.3.1.256
Class: Transferases > Acyltransferases > Transferring groups other than aminoacyl groups
Systematic name: acetyl-CoA:N-terminal-Met-Leu/Ile/Phe/Trp/Tyr-[protein] Met Nalpha-acetyltransferase
Also called: NAA30 (gene name); NAA35 (gene name); NAA38 (gene name); MAK3 (gene name); MAK10 (gene name); MAK31 (gene name)

Comment:
N-terminal-acetylases (NATs) catalyse the covalent attachment of an acetyl moiety from acetyl-CoA to the free alpha-amino group at the N-terminus of a protein. This irreversible modification neutralizes the positive charge at the N-terminus and makes the N-terminal residue larger and more hydrophobic, and may also play a role in membrane targeting and gene silencing. The NatC complex is found in all eukaryotic organisms, and specifically targets N-terminal L-methionine residues attached to bulky hydrophobic residues at the second position, including Leu, Ile, Phe, Trp, and Tyr residues.

Orthologs:
N-alpha-acetyltransferase 30 (NAA30, MAK3, K00670): human NAA30; budding yeast MAK3; Arabidopsis ATMAK3

History:
EC 2.3.1.256 created 1989 as EC 2.3.1.88, part transferred 2016 to EC 2.3.1.256

References:
Polevoda B and Sherman F. NatC Nalpha-terminal acetyltransferase of yeast contains three subunits, Mak3p, Mak10p, and Mak31p. J Biol Chem 276:20154-9 (2001) PMID:11274203
Polevoda B and Sherman F. Composition and function of the eukaryotic N-terminal acetyltransferase subunits. Biochem Biophys Res Commun 308:1-11 (2003) PMID:12890471
Pesaresi P et al. Cytoplasmic N-terminal protein acetylation is required for efficient photosynthesis in Arabidopsis. Plant Cell 15:1817-32 (2003) PMID:12897255
Wenzlau JM et al. Embryonic growth-associated protein is one subunit of a novel N-terminal acetyltransferase complex essential for embryonic vascular development. Circ Res 98:846-55 (2006) PMID:16484612
Starheim KK et al. Knockdown of human N alpha-terminal acetyltransferase complex C leads to p53-dependent apoptosis and aberrant human Arl8b localization. Mol Cell Biol 29:3569-81 (2009) PMID:19398576
